Possible Homo sapiens genes, matched automatically to the figure's text: EGFR, BRCA1, BRCA2, HDAC1, SP1, FOXM1, CDC25A, CDC6

Caption: Signaling pathway of different concentrations of Arsenic trioxide (ATO). A) High concentration of ATO lead to P21 expression and induce cellular apoptosis. B) Low concentration of ATO lead to cell proliferation and angiogenesis.
Paper: Simulating ATO Mechanism and EGFR Signaling with Fuzzy Logic and Petri Net. Sajad Shafiekhani, et al. J Biomed Phys Eng. 2021 Jun;11(3):325-336. PMC8236109, F1
Pathway figure: Simulating ATO Mechanism and EGFR Signaling with Fuzzy Logic and Petri Net
